MNXR97226: Dehydrodolichol diphosphate synthase

Reaction: (2Z,6E,10E)-geranylgeranyl diphosphate + 7 isopentenyl diphosphate = 7 diphosphate + Dehydrodolichol diphosphate
Not balanced or not checked.

The same reaction in each source database:
- BiGG DEDOLDPS (Dehydrodolichol diphosphate synthase): 7 Diphosphate + Dehydrodolichol diphosphate = 7 Isopentenyl diphosphate + Trans,trans,cis-Geranylgeranyl diphosphate
